Ortholog: C-type lectin-like domain family 1
KEGG ortholog K17518
Symbol: CLECL1
